Complex: Isl1-Pou4f2 complex
Organism: Mus musculus
Source: CORUM 5.0

Subunits:
1. Isl1
2. Pou4f2